Ligand: compound 21 [PMID: 23312943]
Type: synthetic organic

Targets:
- mitogen-activated protein kinase kinase kinase kinase 4 [MAP4K4] (inhibitor, inhibition; pIC50 7.7; human; PMID 23312943)
- TYRO3 protein tyrosine kinase [TYRO3] (inhibitor, inhibition, selective; pIC50 9.1; human; PMID 23312943)